A KEGG ortholog group

## Pathways
* Virion - Bacteriophages T4 and T7 (map03259)

## Functional classification
* KEGG Orthology (KO) > Brite Hierarchies > Viral protein families > Viral proteins
* Viral proteins > dsDNA viruses (phages) > Escherichia phage

This ortholog is Straboviridae recombination endonuclease VII.
KEGG ortholog K18960
Symbol: gp49

## References
* Shcherbakov VP et al. Endonuclease VII is a key component of the mismatch repair mechanism in bacteriophage T4. DNA Repair (Amst) 10:356-62 (2011) doi:10.1016/j.dnarep.2010.12.006
